1,8-cineole synthase (1,8-cineole synthase 1, TPS27, UniProt P0DI76)

Organism: Arabidopsis thaliana
Cofactors: Magnesium
EC: 4.2.3.108; 4.2.3.119; 4.2.3.120; 4.2.3.113; 4.2.3.-

Function
1,8-cineole synthase is an enzyme found in the chloroplast that catalyzes two successive reactions in monoterpenoid biosynthesis: the conversion of geranyl diphosphate into alpha-terpineol and the conversion of alpha-terpineol into eucalyptol (1,8-cineole). In Arabidopsis thaliana, it is encoded by two differentially expressed genes (TPS27, TPS23). It requires either magnesium or manganese ions as cofactors. This enzyme is also able to calalyze the biosynthesis of several additional monoterpenes, albeit in minor quantities: sabinene (14.5%), β-myrcene (13.3%), (-)-β-pinene (7.8%), (4S)-limonene (4%), (-)-(4S)-α-terpineol (2.4%), (-)-α-pinene (1.9%), terpinolene (0.8%) and (+)-α-thujene (0.6%).

Reactions catalysed
Geranyl-PP + Water => (S)-α-Terpineol + Pyrophosphate
(S)-α-Terpineol => Eucalyptol